Reaction: beta-D-GlcNAc-(1->4)-Mur2Ac(oyl-L-Ala-gamma-D-Glu-L-Lys-D-Ala-D-Ala)-di-trans,octa-cis-undecaprenyl diphosphate + ATP + NH4(+) = beta-D-GlcNAc-(1->4)-Mur2Ac(oyl-L-Ala-D-isoglutaminyl-L-Lys-D-Ala-D-Ala)-di-trans,octa-cis-undecaprenyl diphosphate + H(+) + ADP + phosphate
Mass and charge balanced.
Compounds:
- beta-D-GlcNAc-(1->4)-Mur2Ac(oyl-L-Ala-gamma-D-Glu-L-Lys-D-Ala-D-Ala)-di-trans,octa-cis-undecaprenyl diphosphate (MNXM1368194; chebi:60033), C94H153N8O26P2, charge -3, SMILES CC(=O)N[C@H]1[C@H](O[C@H]2[C@H](O[C@H](C)C(=O)N[C@@H](C)C(=O)N[C@H](CCC(=O)N[C@@H](CCCC[NH3+])C(=O)N[C@H](C)C(=O)N[C@H](C)C(=O)[O-])C(=O)[O-])[C@@H](NC(C)=O)[C@@H](OP(=O)([O-])OP(=O)([O-])OC/C=C(/C)CC/C=C(/C)CC/C=C(/C)CC/C=C(/C)CC/C=C(/C)CC/C=C(/C)CC/C=C(/C)CC/C=C(/C)CC/C=C(\C)CC/C=C(\C)CCC=C(C)C)O[C@@H]2CO)O[C@H](CO)[C@@H](O)[C@@H]1O
- ATP (MNXM3; chebi:30616), C10H12N5O13P3, charge -4, SMILES NC1=NC=NC2=C1N=CN2[C@@H]1O[C@H](COP(=O)([O-])OP(=O)([O-])OP(=O)([O-])[O-])[C@@H](O)[C@H]1O
- NH4(+) (MNXM729302; chebi:28938), H4N, charge 1, SMILES [H][N+]([H])([H])[H]
- beta-D-GlcNAc-(1->4)-Mur2Ac(oyl-L-Ala-D-isoglutaminyl-L-Lys-D-Ala-D-Ala)-di-trans,octa-cis-undecaprenyl diphosphate (MNXM1371526; chebi:62233), C94H155N9O25P2, charge -2, SMILES CC(=O)N[C@H]1[C@H](O[C@H]2[C@H](O[C@H](C)C(=O)N[C@@H](C)C(=O)N[C@H](CCC(=O)N[C@@H](CCCC[NH3+])C(=O)N[C@H](C)C(=O)N[C@H](C)C(=O)[O-])C(N)=O)[C@@H](NC(C)=O)[C@@H](OP(=O)([O-])OP(=O)([O-])OC/C=C(/C)CC/C=C(/C)CC/C=C(/C)CC/C=C(/C)CC/C=C(/C)CC/C=C(/C)CC/C=C(/C)CC/C=C(/C)CC/C=C(\C)CC/C=C(\C)CCC=C(C)C)O[C@@H]2CO)O[C@H](CO)[C@@H](O)[C@@H]1O
- H(+) (MNXM1; mnx:PROTON), H, charge 1, SMILES [H+]
- ADP (MNXM40333; chebi:456216), C10H12N5O10P2, charge -3, SMILES NC1=NC=NC2=C1N=CN2[C@@H]1O[C@H](COP(=O)([O-])OP(=O)([O-])[O-])[C@@H](O)[C@H]1O
- phosphate (MNXM9; chebi:43474), HO4P, charge -2, SMILES [H]OP(=O)([O-])[O-]

The same reaction in each source database:
- ModelSEED: ATP + NH3 + Undecaprenyl-diphospho-N-acetylmuramoyl-(N-acetylglucosamine)-L-alanyl-gamma-D-glutamyl-L-lysyl-D-alanyl-D-alanine = ADP + Phosphate + H+ + Undecaprenyl-diphospho-N-acetylmuramoyl-(N-acetylglucosamine)-L-alanyl-D-isoglutaminyl-L-lysyl-D-alanyl-D-alanine

Names: Undecaprenyl-diphospho-N-acetylmuramoyl-(N-acetylglucosamine)-L-alanyl-gamma-D-glutamyl-L-lysyl-D-alanyl-D-alanine:ammonia ligase (ADP-forming); L-alanyl-gamma-D-glutamyl-L-lysyl-D-alanyl-D-alanine; R05030; Undecaprenyl-diphospho-N-acetylmuramoyl-(N-acetylglucosamine)-; glutamine synthetase (uaaGgla); GLNSP2
EC numbers: 6.3.5.-
Source identifiers: ModelSEED rxn03407, ModelSEED rxn30313
MetaNetX MNXR197696
